iECOK1_1307: Nitrogen Metabolism
Organism: Escherichia coli IHE3034
9 reactions and 14 genes.

1. Allantoinase, EC 3.5.2.5
   Allantoin + H2O -> Allantoate + H+  (cytosol)
   Genes: allB

2. NADH:flavorubredoxin oxidoreductase, EC 1.7.1.14
   H+ + Nicotinamide adenine dinucleotide - reduced + 2 Nitric oxide -> H2O + Nitrous oxide + Nicotinamide adenine dinucleotide  (cytosol)
   Genes: norV and norW

3. Nitrate reductase (Ubiquinol-8)
   Nitrate [periplasm] + Ubiquinol-8 [cytosol] -> H2O [periplasm] + Nitrite [periplasm] + Ubiquinone-8 [cytosol]
   Genes: (napB and glnL) and napC and ECOK1_2439 and napH

4. Nitrite Reductase (Ubiquinole-8, periplasm)
   2 H+ [periplasm] + Nitrite [periplasm] + 3 Ubiquinol-8 [cytosol] -> 2 H2O [periplasm] + Ammonium [periplasm] + 3 Ubiquinone-8 [cytosol]
   Genes: nrfA and nrfB and ECOK1_4577 and nrfD

5. Nitrite Reductase (Menaquinole-8, periplasm)
   2 H+ [periplasm] + 3 Menaquinol 8 [cytosol] + Nitrite [periplasm] -> 2 H2O [periplasm] + 3 Menaquinone 8 [cytosol] + Ammonium [periplasm]
   Genes: nrfA and nrfB and ECOK1_4577 and nrfD

6. Nitrate reductase (Menaquinol-8) (periplasm), EC 1.7.99.4
   Menaquinol 8 [cytosol] + Nitrate [periplasm] -> H2O [periplasm] + Menaquinone 8 [cytosol] + Nitrite [periplasm]
   Genes: (napB and glnL) and napC

7. Nitric oxide dioxygenase, EC 1.14.12.17
   Nicotinamide adenine dinucleotide - reduced + 2 Nitric oxide + 2 O2 -> H+ + Nicotinamide adenine dinucleotide + 2 Nitrate  (cytosol)
   Genes: hmp

8. Nitric oxide dioxygenase, EC 1.14.12.17
   Nicotinamide adenine dinucleotide phosphate - reduced + 2 Nitric oxide + 2 O2 -> H+ + Nicotinamide adenine dinucleotide phosphate + 2 Nitrate  (cytosol)
   Genes: hmp

9. Ureidoglycolate hydrolase, EC 3.5.3.19, 3.5.1.116
   H2O + 2 H+ + (-)-Ureidoglycolate -> CO2 + Glyoxylate + 2 Ammonium  (cytosol)
   Genes: allA